Candidate Homo sapiens genes, from OCR of the figure and alias matching: CS, SAE1, UBE2E3, PIAS2, SUMO1, RANBP2, MDM2, NFKBIA, RANGAP1, SP3, SF1, DAXX, HSF2, SP100

Caption: Black and red circles indicate genes significant in at least one study from Pseudomonas aeruginosa and Streptococcus pneumoniae, respectively. See text for description of pathway.
Paper: Host Response to Respiratory Bacterial Pathogens as Identified by Integrated Analysis of Human Gene Expression Data. Steven B. Smith, et al. PLoS One. 2013;8(9):e75607. PMC3785471, F2
Pathway figure: Host Response to Respiratory Bacterial Pathogens as Identified by Integrated Analysis of Human Gene Expression Data
